An enzyme

## Reaction
  sinapoylcholine + H2O = sinapate + choline

## Reactions in KEGG
  Sinapine + H2O <=> Sinapate + Choline (R02381)

## Substrates
  sinapoylcholine; H2O

## Products
  sinapate; choline

## Pathways
  Phenylpropanoid biosynthesis (map00940)
  Biosynthesis of secondary metabolites (map01110)

This enzyme is sinapine esterase.
EC 3.1.1.49
Class: Hydrolases > Acting on ester bonds > Carboxylic-ester hydrolases
Systematic name: sinapoylcholine sinapohydrolase
Also called: aromatic choline esterase

## History
  EC 3.1.1.49 created 1984

## References
  Nurmann G and Strack D. Sinapine esterase. 1. Characterization of sinapine esterase from cotyledons of Raphanus sativus. Z Naturforsch C: Biosci 34:715-720 (1979)
